Fibrillin-1 (gene FBN1, UniProt P98133, BMDBP02765)

Organism: Bos taurus
Type: enzyme
General function: Involved in calcium ion binding
Specific function: Fibrillin-1: Structural component of the 10-12 nm diameter microfibrils of the extracellular matrix, which conveys both structural and regulatory properties to load-bearing connective tissues. Fibrillin-1-containing microfibrils provide long-term force bearing structural support. In tissues such as the lung, blood vessels and skin, microfibrils form the periphery of the elastic fiber, acting as a scaffold for the deposition of elastin. In addition, microfibrils can occur as elastin-independent networks in tissues such as the ciliary zonule, tendon, cornea and glomerulus where they provide tensile strength and have anchoring roles. Fibrillin-1 also plays a key role in tissue homeostasis through specific interactions with growth factors, such as the bone morphogenetic proteins (BMPs), growth and differentiation factors (GDFs) and latent transforming growth factor-beta-binding proteins (LTBPs), cell-surface integrins and other extracellular matrix protein and proteoglycan components. Regulates osteoblast maturation by controlling TGF-beta bioavailability and calibrating TGF-beta and BMP levels, respectively. Negatively regulates osteoclastogenesis by binding and sequestering an osteoclast differentiation and activation factor TNFSF11. This leads to disruption of TNFSF11-induced Ca(2+) signaling and impairment of TNFSF11-mediated nuclear translocation and activation of transcription factor NFATC1 which regulates genes important for osteoclast differentiation and function. Mediates cell adhesion via its binding to cell surface receptors integrins ITGAV:ITGB3 and ITGA5:ITGB1. Binds heparin and this interaction plays an important role in the assembly of microfibrils.; FUNCTION: Asprosin: Hormone that targets the liver to increase plasma glucose levels. Secreted by white adipose tissue and circulates in the plasma. Acts in response to fasting and promotes blood glucose elevation by binding to the surface of hepatocytes. Promotes hepatocyte glucose release by activating the protein kinase A activity in the liver, resulting in rapid glucose release into the circulation.

Associated metabolites:
Calcium